Reaction: NADH (MNXM10) + (2E)-decenoyl-CoA (MNXM1104631) = Decanoyl CoA (MNXM730252) + NAD(+) (MNXM8)
Not balanced or not checked.

The same reaction in each source database:
- BiGG: Trans-Dec-2-enoyl-CoA + H+ + Nicotinamide adenine dinucleotide - reduced = Nicotinamide adenine dinucleotide + Decanoyl CoA C31H50N7O17P3S

Names: Acyl CoA dehydrogenase decanoyl CoA
EC numbers: 1.1.1; 1.3.99.3 (Transferred entry: 1.3.8.7, 1.3.8.8 and 1.3.8.9)
Source identifiers: BiGG ACOAD4_1
MetaNetX MNXR152816
